Pathway figure: An Update on the Role of Nrf2 in Respiratory Disease: Molecular Mechanisms and Therapeutic Approaches
Paper: An Update on the Role of Nrf2 in Respiratory Disease: Molecular Mechanisms and Therapeutic Approaches. Jooyeon Lee, et al. Int J Mol Sci. 2021 Aug;22(16):8406. PMC8395144, F1
Possible Homo sapiens genes, matched automatically to the figure's text: KEAP1, NQO1, GCLC, GCLM, PRDX1
Possible Mus musculus genes, matched automatically to the figure's text: hs, Keap1, 106821731, Nqo1, Gclc, Gclm, Prdx1

Caption: The Keap1-Nrf2 signaling pathway. Nrf2, a transcription factor, contributes to expression of cell-protective genes in response to respiratory oxidative stress. Keap1 is a regulatory protein that inhibits activation of Nrf2. Under Constitutional condition, Nrf2 remains bound to Keap1 and is degraded by the ubiquitin-proteasome pathway dependent on keap1. In respiratory oxidative stress environment, Keap1 is inactivated while Nrf2 is stabilized. The stabilized Nrf2 performs nuclear translocation and heterodimerizes with cMaf to activate target genes for cell protection through ARE. Nrf2 target genes include NAD(P)H quinone oxidoreductase 1 (Nqo1), heme oxygenase 1 (HO1), glutamate-cysteine ligase catalytic subunit (Gclc), glutamate-cysteine ligase modifier subunit (Gclm), Peroxiredoxin 1 (Prdx1), and Multidrug resistance-associated protein (Mrp) and perform antioxidants, inhibition of inflammation, inhibition of apoptosis, Proteasome function, electrophile detoxication, and metabolism.
